Candidate Homo sapiens genes, from OCR of the figure and alias matching: BCL3, HRH1, MOG, MERTK, HMGB1, PIK3R1, IFNG, JAK2, TYK2, SOCS1, BED, IFIT3, PSMB8, IRF9

Caption: Expression of genes in the Th1 response network and interferon signaling pathway. (A) Interaction and expression of Th1 response genes in the wild type H99-infected animals. (B) Interaction and expression of Th1 response genes in the itr1aΔ itr3cΔ mutant-infected animals. (C) Interaction and expression of canonical interferon signaling pathway genes in the mutant-infected animals. Shapes in red are up-regulated and green are down-regulated. Intensity of the shape colors is relative to the level of gene expression (dark color denotes stronger expression). Solid lines represent direct interaction and broken lines show indirect interactions. The legend is common for (A), (B) and (C).
Paper: Cryptococcus inositol utilization modulates the host protective immune response during brain infection. Tong-Bao Liu, et al. Cell Commun Signal. 2014;12:51. PMC4172957, F5
Pathway figure: Expression of genes in the Th1 response network and interferon signaling pathway
